CellML model, repository ModelEngineering/ExplorerSB: A Simplified Ventricular Myocyte Model

Publication: PMID 12779708

This CellML model runs in OpenCell and COR to reproduce the published results. This particular version of the CellML model has had a stimulus protocol added to allow it to simulate trains of action potentials. The parameter values used in this variant (MBR) of the Fenton-Karma model are consistent with the modified Beeler-Reuter model (see Table 1 of the 1998 model errata). Simulations of this CellML model can be run using CMISS.
ABSTRACT: Wave propagation in ventricular muscle is rendered highly anisotropic by the intramural rotation of the fiber. This rotational anisotropy is especially important because it can produce a twist of electrical vortices, which measures the rate of rotation (in degree/mm) of activation wavefronts in successive planes perpendicular to a line of phase singularity, or filament. This twist can then significantly alter the dynamics of the filament. This paper explores this dynamics via numerical simulation. After a review of the literature, we present modeling tools that include: (i) a simplified ionic model with three membrane currents that approximates well the restitution properties and spiral wave behavior of more complex ionic models of cardiac action potential (Beeler-Reuter and others), and (ii) a semi-implicit algorithm for the fast solution of monodomain cable equations with rotational anisotropy. We then discuss selected results of a simulation study of vortex dynamics in a parallelepipedal slab of ventricular muscle of varying wall thickness (S) and fiber rotation rate (theta(z)). The main finding is that rotational anisotropy generates a sufficiently large twist to destabilize a single transmural filament and cause a transition to a wave turbulent state characterized by a high density of chaotically moving filaments. This instability is manifested by the propagation of localized disturbances along the filament and has no previously known analog in isotropic excitable media. These disturbances correspond to highly twisted and distorted regions of filament, or "twistons," that create vortex rings when colliding with the natural boundaries of the ventricle. Moreover, when sufficiently twisted, these rings expand and create additional filaments by further colliding with boundaries. This instability mechanism is distinct from the commonly invoked patchy failure or wave breakup that is not observed here during the initial instability. For modified Beeler-Reuter-like kinetics with stable reentry in two dimensions, decay into turbulence occurs in the left ventricle in about one second above a critical wall thickness in the range of 4-6 mm that matches experiment. However this decay is suppressed by uniformly decreasing excitability. Specific experiments to test these results, and a method to characterize the filament density during fibrillation are discussed. Results are contrasted with other mechanisms of fibrillation and future prospects are summarized.
The original paper reference is cited below:
Vortex dynamics in three-dimensional continuous myocardium with fiber rotation: Filament instability and fibrillation, Flavio Fenton and Alain Karma, 1998, Chaos, 8, 20-47. PubMed ID: 12779708

Component membrane
  values: u = 0, Cm = 1 uF per cm2, V_0 = -85 mV, V_fi = 15 mV
  d(u)/dtime = -(J_fi + J_so + J_si + J_stim)
  Vm = V_0 + u * (V_fi - V_0)
Component p
  values: u_c = 0.13
  p = {0 if u < u_c; otherwise 1}
Component q
  values: u_v = 0.055
  q = {0 if u < u_v; otherwise 1}
Component fast_inward_current
  values: g_fi_max = 4 mS per cm2
  tau_d = Cm / g_fi_max
  J_fi = (-v) * p * (1 - u) * (u - u_c) / tau_d
Component fast_inward_current_v_gate
  values: v = 1, tau_v1_minus = 1000 ms, tau_v2_minus = 19.2 ms, tau_v_plus = 3.33 ms
  tau_v_minus = q * tau_v1_minus + (1 - q) * tau_v2_minus
  d(v)/dtime = (1 - p) * (1 - v) / tau_v_minus - p * v / tau_v_plus
Component slow_outward_current
  values: tau_0 = 8.3 ms, tau_r = 50 ms
  J_so = u * (1 - p) / tau_0 + p / tau_r
Component slow_inward_current
  values: tau_si = 44.84 ms, u_csi = 0.85, k = 10
  J_si = (-w) * (1 + tanh(k * (u - u_csi))) / (2 * tau_si)
Component slow_inward_current_w_gate
  values: w = 1, tau_w_minus = 11 ms, tau_w_plus = 667 ms
  d(w)/dtime = (1 - p) * (1 - w) / tau_w_minus - p * w / tau_w_plus
Component stimulus_protocol
  values: IstimStart = 10 ms, IstimEnd = 50000 ms, IstimAmplitude = -0.2 per ms, IstimPeriod = 1000 ms, IstimPulseDuration = 1 ms
  Istim = {IstimAmplitude if time >= IstimStart and time <= IstimEnd and time - IstimStart - floor((time - IstimStart) / IstimPeriod) * IstimPeriod <= IstimPulseDuration; otherwise 0}